EC 3.2.1.26: beta-fructofuranosidase (BRENDA) (part 21 of 22)
Reaction: raffinose + H2O = beta-D-fructofuranose + 6-O alpha-D-galactopyranosyl-alpha-D-glucopyranose

Names used:
- the enzyme belongs to glycoside hydrolase family GH-32; Thermotoga maritima [Alberto 2006]
- the enzyme belongs to the glycoside hydrolase family GH32; Thermotoga maritima [Alberto 2004]
- A/N-InvG (isoform); Arabidopsis thaliana [Gao 2014]
- acid invertase; Solanum lycopersicum, Phyllostachys edulis, Oryza sativa, Carica papaya, Vitis labrusca x Vitis vinifera, Nicotiana tabacum, Rumex dentatus, Fusarium solani, Malus domestica, Pteris deflexa, Cichorium intybus, Cucumis sativus, Pisum sativum, Saccharomyces cerevisiae, Solanum tuberosum, uncultured bacterium, Mangifera indica [Westphal 2003, Liu 2006, Fotopoulos 2005, Pan 2005b, Hothorn 2006, Huang 2008, Bhatti 2006, Pan 2006, Sayago 2008, Kusch 2009, Hu 2009, Kim 2011, Deryabin 2014, McKenzie 2013, Du 2013, Li 2017a, Li 2018]
- acINV (Allium cepa invertase); Allium cepa [Altenbach 2009]
- AFR529Wp; Eremothecium gossypii [Aguiar 2014]
- AI; Cucumis sativus [Hu 2009]
- AIV; Pyrus pyrifolia [Hashizume 2003]
- alkaline invertase; Phyllostachys edulis [Liu 2006]
- alkaline invertase InvA; Nostoc sp. PCC 7120 = FACHB-418 [Xie 2018, Xie 2016]
- alkaline invertase InvB; Nostoc sp. PCC 7120 = FACHB-418 [Xie 2018]
- alkaline/neutral invertase; Arabidopsis thaliana [Gao 2014]
- Atbetafruct4; Arabidopsis thaliana [Fotopoulos 2005]
- b-fructofuranosidase; Gossypium hirsutum [Ni 2012]
- beta-(1-2)-fructofuranosidase; Bifidobacterium animalis subsp. lactis [Janer 2004]
- beta-D-fructofuranosidase; Saccharomyces cerevisiae, Aspergillus ochraceus, Fusarium solani [ul-Haq 2007, Guimaraes 2007, Bhatti 2006]
- beta-D-fructofuranosidase (has both fructosyltransferase and hydrolytic activities); Aspergillus niger, Aspergillus oryzae, Aureobasidium pullulans [Fernandez 2007]
- beta-D-fructofuranosidase fructohydrolase; Saccharomyces cerevisiae [Ali 2007]
- beta-D-fructofuranoside fructohydrolase; Uromyces viciae-fabae, Vitis vinifera, Saccharomyces cerevisiae, [Candida] sake, Goffeauzyma gilvescens, Wickerhamomyces anomalus [Voegele 2006, Jegou 2009, Deryabin 2014, Yuivar 2017]
- beta-FFase; Arthrobacter globiformis [Win 2004]
- beta-fructofuranosidase; Phlebotomus papatasi, Phaffia rhodozyma [Jacobson 2007, Linde 2009]
- beta-fructofuranosidase (shows also transfructosylating activity); Schwanniomyces occidentalis [Alvaro-Benito 2007]
- beta-fructofuranosidase I; Aureobasidium pullulans [Yoshikawa 2007]
- beta-fructofuranoside fructohydrolyase; Saccharomyces cerevisiae [Srinivas 2014]
- beta-fructosidase; Thermotoga maritima, Zea mays, Nicotiana tabacum, Glycine max, Arabidopsis thaliana, Daucus carota, Solanum lycopersicum, Ipomoea batatas, Oxybasis rubra, Citrus unshiu, Saccharomyces cerevisiae [Alberto 2006, Rausch 2004, Alberto 2004, Schaarschmidt 2007]
- BfrA; Leishmania donovani, Leishmania major [Belaz 2015]
- BlsacA; Bacillus licheniformis [Mera 2019]
- Bmsuc1; Bombyx mori [Guo 2018]
- cell wall invertase; Agave tequilana, Ricinus communis, Solanum lycopersicum, Gossypium hirsutum, Arabidopsis thaliana [Cortes-Romero 2012, Millan-Canongo 2014, Li 2012, Wang 2012, Wang 2013b]
- cell wall invertase 4; Arabidopsis thaliana [Ruhlmann 2010]
- cell wall-bound invertase; Solanum lycopersicum [Kocal 2008]
- cell wall-bound ivertase; Malus domestica [Pan 2005a]
- cell-wall invertase; Oryza sativa, Nicotiana tabacum [Ji 2005, Hothorn 2006, Wang 2008]
- cell-wall invertase (CWI); Cichorium intybus [Kusch 2009]
- cell-wall invertase (three genes PaxgINV1, 2, 3 with higher intraspecific homology than with other dicotyledons); Populus alba [Canam 2008]
- cell-wall invertase 1; Arabidopsis thaliana [Lammens 2008]
- CIN; Oryza sativa [Ji 2005]
- Cin1; Oxybasis rubra [Fotopoulos 2005, von Schweinichen 2005, Roitsch 2004]
- CIN12; Populus tremula x Populus tremuloides [Rende 2017]
- Cin5; Oryza sativa [Fotopoulos 2005]
- CINV1 (isoform); Arabidopsis thaliana [Gao 2014]
- CscA; Bifidobacterium animalis subsp. lactis [Janer 2004]
- CWI; Malus domestica, Vitis labrusca x Vitis vinifera [Pan 2005a, Pan 2005b]
- CWIN; Ricinus communis, Solanum lycopersicum [Millan-Canongo 2014, Li 2012]
- CWIN1 (isoform); Gossypium hirsutum, Arabidopsis thaliana [Wang 2012, Wang 2013b]
- Cwinv-1 (isoform); Agave tequilana [Cortes-Romero 2012]
- cwINV1; Arabidopsis thaliana [Lammens 2008, Hothorn 2010]
- cytosolic invertase; Populus tremula x Populus tremuloides [Rende 2017]
- EINV1; Saccharomyces cerevisiae [Andjelkovic 2010, Andjelkovic 2012]
- EINV2; Saccharomyces cerevisiae [Andjelkovic 2010, Andjelkovic 2012]
- EINV3; Saccharomyces cerevisiae [Andjelkovic 2010, Andjelkovic 2012]
- EINV4; Saccharomyces cerevisiae [Andjelkovic 2010, Andjelkovic 2012]
- FCWI; Elsholtzia haichowensis [Liu 2015]
- Ffase; Aspergillus niger, Saccharomyces cerevisiae, Aspergillus japonicus [Rajoka 2005, ul-Haq 2007, Wang 2006]
- FFase I; Aureobasidium pullulans [Yoshikawa 2007]
- Ffh; Saccharomyces cerevisiae [Ali 2007]
- INAC-INV; Pisum sativum [Kim 2011]
- INCW2; Zea mays [Kang 2009]
- INV; Solanum tuberosum, Saccharomyces cerevisiae, Solanum lycopersicum, Arabidopsis thaliana, [Candida] sake, Goffeauzyma gilvescens, Wickerhamomyces anomalus [Kumari 2013, Sainz-Polo 2013, Li 2012, Wang 2013b, Yuivar 2017]
- Inv-CW; Vicia faba, Hordeum vulgare, Nicotiana tabacum, Solanum lycopersicum [Roitsch 2004]
- INV-E; Arabidopsis thaliana [Tamoi 2010]
- Inv-V; Zea mays [Roitsch 2004]
- INV1p; Uromyces viciae-fabae [Voegele 2006]
- INV2; Saccharomyces cerevisiae [Wang 2013a]
- INVA; Zymomonas mobilis [Perez de los Santos 2016]
- INVB; Zymomonas mobilis [Perez de los Santos 2016]
- invertase; Thermotoga maritima, Zea mays, Nicotiana tabacum, Glycine max, Arabidopsis thaliana, Daucus carota, Solanum lycopersicum, Ipomoea batatas, Oxybasis rubra, Citrus unshiu, Schizosaccharomyces pombe, Portulaca oleracea, Saccharomyces cerevisiae, Allium cepa, Bambusa oldhamii, Solanum tuberosum, Solanum pimpinellifolium, Pisum sativum, Malus domestica, Vicia faba, Hordeum vulgare, Aspergillus niger, Uromyces viciae-fabae, Cyberlindnera jadinii, Zygosaccharomyces bailii, Eremothecium gossypii, Metarhizium robertsii, Aspergillus terreus [Alberto 2006, Rausch 2004, Kig 2005, Abdou 2004, Sanjay 2005, Benkeblia 2004, Hsieh 2006, Alberto 2004, Fotopoulos 2005, Pan 2005a, Sungur 2006, Stano 2004, Roitsch 2004, Mirzarakhmetova 2006, Basu 2008, Goosen 2007, Voegele 2006, Schaarschmidt 2007, Gangadhara 2008, Arez 2014, Wang 2013a, Deryabin 2014, Khandekar 2014, Srinivas 2014, Sainz-Polo 2013]
- invertase; further papers [Aguiar 2014, Liao 2013, Giraldo 2014]
- invertase (INVA and chimeric fusion enzyme INVA-CBD); Zymomonas mobilis [Vallejo-Becerra 2008]
- invertase 1; Aspergillus terreus [de Almeida 2018a, de Almeida 2018b]
- invertase 2; Aspergillus terreus [de Almeida 2018a, de Almeida 2018b]
- invertase SUC2; Saccharomyces cerevisiae [Sun 2016]
- invertin; Saccharomyces cerevisiae [Srinivas 2014]
- lbbetafruct2; Ipomoea batatas [Wang 2005]
- lbbetafruct3; Ipomoea batatas [Wang 2005]
- Lin5; Solanum lycopersicum [Li 2012]
- Lin6; Solanum lycopersicum [Fotopoulos 2005, Proels 2009]
- Lin7; Solanum lycopersicum [Li 2012]
- Lyc e 2.01; Solanum lycopersicum [Westphal 2003]
- Lyc e 2.02; Solanum lycopersicum [Westphal 2003]
- neutral invertase; Oryza sativa, Helianthus tuberosus, Cucumis sativus [Jia 2008, Szarka 2008, Hu 2009]
- NI; Cucumis sativus [Hu 2009]
- Nin88; Nicotiana tabacum [Roitsch 2004]
- OsCIN1; Oryza sativa [Wang 2008]
- OsCIN2; Oryza sativa [Wang 2008]
- OsCIN3; Oryza sativa [Wang 2008]
- re-INVB (free and immobilized enzyme); Zymomonas mobilis [Chaouachi 2008]
- SacA; Zymomonas mobilis [Ait-Abdelkader 2000]
- saccharase; Solanum lycopersicum, Saccharomyces cerevisiae [Stano 2004, Srinivas 2014]
- SAI; Malus domestica, Vitis labrusca x Vitis vinifera [Pan 2005a, Pan 2005b, Pan 2006]
- SAI (soluble acid invertase); Saccharum officinarum [Hussain 2009]
- soluble acid invertase; Ipomoea batatas, Malus domestica [Wang 2005, Pan 2005a]
- Suc2; Saccharomyces cerevisiae, Eremothecium gossypii [Lafraya 2011, Wang 2013a, Deryabin 2014, Sainz-Polo 2013, Aguiar 2014]
- SucB (shows also transfructosylation activity of 20 to 30% of total activity at sucrose concentrations up to 400 mM); Aspergillus niger [Goosen 2007]
- sucrase; Solanum lycopersicum [Stano 2004]
- TIV-1; Solanum lycopersicum [Reca 2008, Tauzin 2014]
- Uninv; uncultured bacterium [Du 2010]
- uninv2; uncultured bacterium [Du 2013]
- Vacuolar invertase; Ipomoea batatas, Zea mays, Solanum lycopersicum, Allium cepa, Agave tequilana, Gossypium hirsutum, Solanum tuberosum, Manihot esculenta [Wang 2005, Trouverie 2004, Reca 2008, Altenbach 2009, Cortes-Romero 2012, Ni 2012, Kumari 2013, Tauzin 2014, Li 2012, Yao 2014, McKenzie 2013, Wang 2016]
- Vacuolar invertase (Bobetafruct3); Bambusa oldhamii [Chen 2009]
- Vacuolar invertase (VI); Cichorium intybus [Kusch 2009]
- vacuolar invertase 1; Vitis vinifera [Jegou 2009]
- vacuolar invertase CvINV (enzyme from from the Cu-tolerant population); Elsholtzia haichowensis [Xu 2015]
- vacuolar invertase NvINV (enzyme from from the non-Cu-tolerant population); Elsholtzia haichowensis [Xu 2015]
- VIN; Oryza sativa, Solanum lycopersicum, Elsholtzia haichowensis, Gossypium hirsutum [Ji 2005, Li 2012, Xu 2015, Wang 2016]
- VIN1; Gossypium hirsutum, Solanum tuberosum [Wang 2010, Ni 2012, Kumari 2013]
- VIN2; Solanum tuberosum [Kumari 2013]
- Vinv-1 (isoform); Agave tequilana [Cortes-Romero 2012]
- VINV1 (isoform); Manihot esculenta [Yao 2014]
- VINV2 (isoform); Manihot esculenta [Yao 2014]
- VINV3 (isoform); Manihot esculenta [Yao 2014]
- yeast invertase; Phaffia rhodozyma [Linde 2009]

References:
[Ait-Abdelkader 2000] Ait-Abdelkader, N.; De Caro, A.; Guzzo, J.; Michel, G.P.F.; Baratti, J.C. The intracellular sucrase (SacA) of Zymomonas mobilis is not involved in sucrose assimilation (2000), Biotechnol. Lett., 22, 461-467.
[Westphal 2003] Westphal, S.; Kolarich, D.; Foetisch, K.; Lauer, I.; Altmann, F.; Conti, A.; Crespo, J.F.; Rodriguez, J.; Enrique, E.; Vieths, S.; Scheurer, S. Molecular characterization and allergenic activity of Lyc e 2 (beta-fructofuranosidase), a glycosylated allergen of tomato (2003), Eur. J. Biochem., 270, 1327-1337.
[Hashizume 2003] Hashizume, H.; Tanase, K.; Shiratake, K.; Mori, H.; Yamaki, S. Purification and characterization of two soluble acid invertase isozymes from Japanese pear fruit (2003), Phytochemistry, 63, 125-129.
[Alberto 2006] Alberto, F.; Jordi, E.; Henrissat, B.; Czjzek, M. Crystal structure of inactivated Thermotoga maritima invertase in complex with the trisaccharide substrate raffinose (2006), Biochem. J., 395, 457-462.
[Rausch 2004] Rausch, T.; Greiner, S. Plant protein inhibitors of invertases (2004), Biochim. Biophys. Acta, 1696, 253-261.
[Kig 2005] Kig, C.; Turkel, S.; Temizkan, G. Isolation and characterization of glucose derepressed invertase mutants from Schizosaccharomyces pombe (2005), Biosci. Biotechnol. Biochem., 69, 2475-2478.
[Win 2004] Win, T.T.; Isono, N.; Kusnadi, Y.; Watanabe, K.; Obae, K.; Ito, H.; Matsui, H. Enzymatic synthesis of two novel non-reducing oligosaccharides using transfructosylation activity with beta-fructofuranosidase from Arthrobacter globiformis (2004), Biotechnol. Lett., 26, 499-503.
[Abdou 2004] Abdou, H.M. Purification and properties of invertase from Portulaca oleracea plant (2004), Egypt. J. Biotechnol., 16, 317-330.
[Sanjay 2005] Sanjay, G.; Sugunan, S. Enhanced pH and thermal stabilities of invertase immobilized on montmorillonite K-10 (2005), Food Chem., 94, 573-579.
[Liu 2006] Liu, C.; Huang, L.; Chang, C.; Sung, H. Purification and characterization of soluble invertases from suspension-cultured bamboo (Bambusa edulis) cells (2006), Food Chem., 96, 621-631.
[Benkeblia 2004] Benkeblia, N.; Onodera, S.; Yoshihira, T.; Kosaka, S.; Shiomi, N. Effect of temperature on soluble invertase activity, and glucose, fructose and sucrose status of onion bulbs (Allium cepa) in store (2004), Int. J. Food Sci. Nutr., 55, 325-331.
[Wang 2005] Wang, L.T.; Wang, A.Y.; Hsieh, C.W.; Chen, C.Y.; Sung, H.Y. Vacuolar invertases in sweet potato: molecular cloning, characterization, and analysis of gene expression (2005), J. Agric. Food Chem., 53, 3672-3678.
[Hsieh 2006] Hsieh, C.W.; Liu, L.K.; Yeh, S.H.; Chen, C.F.; Lin, H.I.; Sung, H.Y.; Wang, A.Y. Molecular cloning and functional identification of invertase isozymes from green bamboo Bambusa oldhamii (2006), J. Agric. Food Chem., 54, 3101-3107.
[Alberto 2004] Alberto, F.; Bignon, C.; Sulzenbacher, G.; Henrissat, B.; Czjzek, M. The three-dimensional structure of invertase (beta-fructosidase) from Thermotoga maritima reveals a bimodular arrangement and an evolutionary relationship between retaining and inverting glycosidases (2004), J. Biol. Chem., 279, 18903-18910.
[Fotopoulos 2005] Fotopoulos, V. Plant invertases: structure, function and regulation of a diverse enzyme family (2005), J. Biol. Res., 4, 127-137.
[Pan 2005a] Pan, Q.; Zou, K.; Peng, C.; Wang, X.; Zhang, D. Purification, biochemical and immunological characterization of acid invertases from apple fruit (2005), J. Integr. Plant Biol., 47, 50-59.
[Sungur 2006] Sungur, S.; Al-Taweel, R. Invertase activity of Saccharomyces cerevisiae cells immobilized in gelatin hydrogels: kinetics, thermostability, and reusability (2006), J. Macromol. Sci., 43, 187-195.
[Stano 2004] Stano, J.; Micieta, K.; Tintemann, H.; Kovacs, P. Identification and determination of invertase secreted by tomato cells (2004), Pharmazie, 59, 323-324.
[Pan 2005b] Pan, Q.; Li, M.; Peng, C.; Zhang, N.; Zou, X.; Zou, K.; Wang, X.; Yu, X.; Wang, X.; Zhang, D. Abscisic acid activates acid invertases in developing grape berry (2005), Physiol. Plant., 125, 157-170.
[von Schweinichen 2005] von Schweinichen, C.; Buettner, M. Expression of a plant cell wall invertase in roots of Arabidopsis leads to early flowering and an increase in whole plant biomass (2005), Plant Biol., 7, 469-475.
[Ji 2005] Ji, X.M.; Raveendran, M.; Oane, R.; Ismail, A.; Lafitte, R.; Bruskiewich, R.; Cheng, S.H.; Bennett, J. Tissue-specific expression and drought responsiveness of cell-wall invertase genes of rice at flowering (2005), Plant Mol. Biol., 59, 945-964.
[Trouverie 2004] Trouverie, J.; Chateau-Joubert, S.; Thevenot, C.; Jacquemot, M.P.; Prioul, J.L. Regulation of vacuolar invertase by abscisic acid or glucose in leaves and roots from maize plantlets (2004), Planta, 219, 894-905.
[Janer 2004] Janer, C.; Rohr, L.M.; Pelaez, C.; Laloi, M.; Cleusix, V.; Requena, T.; Meile, L. Hydrolysis of oligofructoses by the recombinant beta-fructofuranosidase from Bifidobacterium lactis (2004), Syst. Appl. Microbiol., 27, 279-285.
[Roitsch 2004] Roitsch, T.; Gonzalez, M.C. Function and regulation of plant invertases: sweet sensations (2004), Trends Plant Sci., 9, 606-613.
[Rajoka 2005] Rajoka, M.I.; Yasmeen, A. Improved productivity of beta-fructofuranosidase by a derepressed mutant of Aspergillus niger from conventional and non-conventional substrates (2005), World J. Microbiol. Biotechnol., 21, 471-478.
[Hothorn 2006] Hothorn, M.; Scheffzek, K. Multiple crystal forms of the cell-wall invertase inhibitor from tobacco support high conformational rigidity over a broad pH range (2006), Acta Crystallogr. Sect. D, 62, 665-670.
[Mirzarakhmetova 2006] Mirzarakhmetova, D.T.; Rakhimov, M.M.; Abdurazakova, S.K.; Akhmedova, Z.R. Enzymatic conversion of invertase substrates in a water-organic medium (2006), Appl. Biochem. Microbiol., 42, 150-155.
[Fernandez 2007] Fernandez, R.C.; Ottoni, C.A.; da Silva, E.S.; Matsubara, R.M.; Carter, J.M.; Magossi, L.R.; Wada, M.A.; de Andrade Rodrigues, M.F.; Maresma, B.G.; Maiorano, A.E. Screening of beta-fructofuranosidase-producing microorganisms and effect of pH and temperature on enzymatic rate (2007), Appl. Microbiol. Biotechnol., 75, 87-93.
[ul-Haq 2007] ul-Haq, I.; Ali, S.; Aslam, A.; Qadeer, M.A. Characterization of a Saccharomyces cerevisiae mutant with enhanced production of beta -D-fructofuranosidase (2007), Bioresour. Technol., 99, 7-12.
[Basu 2008] Basu, A.; Chaudhuri, P.; Malakar, D.; Ghosh, A.K. Co-purification of glucanase with acid trehalase-invertase aggregate in Saccharomyces cerevisiae (2008), Biotechnol. Lett., 30, 299-304.
[Huang 2008] Huang, Y.; Xiong, Z.T.; Dai, L.P.; Gao, J.Q. Effect of Cu stress on the invertase activity and root growth in two populations of Rumex dentatus L. with different Cu tolerance (2008), Environ. Toxicol., 23, 443-450.
[Guimaraes 2007] Guimaraes, L.H.; Terenzi, H.F.; Polizeli, M.d.; Jorge, J.A. Production and characterization of a thermostable extracellular beta-D-fructofuranosidase produced by Aspergillus ochraceus with agroindustrial residues as carbon sources (2007), Enzyme Microb. Technol., 42, 52-57.
[Goosen 2007] Goosen, C.; Yuan, X.L.; van Munster, J.M.; Ram, A.F.; van der Maarel, M.J.; Dijkhuizen, L. Molecular and biochemical characterization of a novel intracellular invertase from Aspergillus niger with transfructosylating activity (2007), Eukaryot. Cell, 6, 674-681.
[Jacobson 2007] Jacobson, R.L.; Studentsky, L.; Schlein, Y. Glycolytic and chitinolytic activities of Phlebotomus papatasi (Diptera: Psychodidae) from diverse ecological habitats (2007), Folia Parasitol., 54, 301-309.
[Bhatti 2006] Bhatti, H.N.; Asgher, M.; Abbas, A.; Nawaz, R.; Sheikh, M.A. Studies on kinetics and thermostability of a novel acid invertase from Fusarium solani (2006), J. Agric. Food Chem., 54, 4617-4623.
[Yoshikawa 2007] Yoshikawa, J.; Amachi, S.; Shinoyama, H.; Fujii, T. Purification and some properties of beta-fructofuranosidase I formed by Aureobasidium pullulans DSM 2404 (2007), J. Biosci. Bioeng., 103, 491-493.
[Alvaro-Benito 2007] Alvaro-Benito, M.; de Abreu, M.; Fernandez-Arrojo, L.; Plou, F.J.; Jimenez-Barbero, J.; Ballesteros, A.; Polaina, J.; Fernandez-Lobato, M. Characterization of a beta-fructofuranosidase from Schwanniomyces occidentalis with transfructosylating activity yielding the prebiotic 6-kestose (2007), J. Biotechnol., 132, 75-81.
[Wang 2006] Wang, L.; Zhou, H. ISOLATION AND IDENTIFICATION OF A NOVEL ASPERGILLUS JAPONICUS JN19 PRODUCING ?-FRUCTOFURANOSIDASE AND CHARACTERIZATION OF THE ENZYME (2006), J. Food Biochem., 30, 641-658.
[Pan 2006] Pan, Q.; Yu, X.; Zhang, N.; Zou, X.; Peng, C.; Wang, X.; Zou, K.; Zhang, D. Activity, but not expression, of soluble and cell wall-bound acid invertases is induced by abscisic acid in developing apple fruit (2006), J. Integr. Plant Biol., 48, 536-549.
[Lammens 2008] Lammens, W.; Le Roy, K.; Van Laere, A.; Rabijns, A.; Van den Ende, W. Crystal structures of Arabidopsis thaliana cell-wall invertase mutants in complex with sucrose (2008), J. Mol. Biol., 377, 378-385.
[Ali 2007] Ali, S.; Haq, I. Kinetics of improved extracellular beta-D-fructofuranosidase fructohydrolase production by a derepressed Saccharomyces cerevisiae (2007), Lett. Appl. Microbiol., 45, 160-167.
[Voegele 2006] Voegele, R.T.; Wirsel, S.; Moell, U.; Lechner, M.; Mendgen, K. Cloning and characterization of a novel invertase from the obligate biotroph Uromyces fabae and analysis of expression patterns of host and pathogen invertases in the course of infection (2006), Mol. Plant Microbe Interact., 19, 625-634.
[Schaarschmidt 2007] Schaarschmidt, S.; Gonzalez, M.C.; Roitsch, T.; Strack, D.; Sonnewald, U.; Hause, B. Regulation of arbuscular mycorrhization by carbon. The symbiotic interaction cannot be improved by increased carbon availability accomplished by root-specifically enhanced invertase activity (2007), Plant Physiol., 143, 1827-1840.
[Jegou 2009] Jegou, S.; Conreux, A.; Villaume, S.; Hovasse, A.; Schaeffer, C.; Cilindre, C.; Van Dorsselaer, A.; Jeandet, P. One step purification of the grape vacuolar invertase (2009), Anal. Chim. Acta, 638, 75-78.
[Linde 2009] Linde, D.; Macias, I.; Fernandez-Arrojo, L.; Plou, F.J.; Jimenez, A.; Fernandez-Lobato, M. Molecular and biochemical characterization of a beta-fructofuranosidase from Xanthophyllomyces dendrorhous (2009), Appl. Environ. Microbiol., 75, 1065-1073.
[Reca 2008] Reca, I.B.; Brutus, A.; DAvino, R.; Villard, C.; Bellincampi, D.; Giardina, T. Molecular cloning, expression and characterization of a novel apoplastic invertase inhibitor from tomato (Solanum lycopersicum) and its use to purify a vacuolar invertase (2008), Biochimie, 90, 1611-1623.
[Sayago 2008] Sayago, J.E.; Ordonez, R.M.; Isla, M.I. Acid invertase localization in leaves of the fern Pteris deflexa link (2008), Eur. J. Histochem., 52, 255-262.
[Chaouachi 2008] Chaouachi, M.; El Malki, R.; Berard, A.; Romaniuk, M.; Laval, V.; Brunel, D.; Bertheau, Y. Development of a real-time PCR method for the differential detection and quantification of four solanaceae in GMO analysis: potato (Solanum tuberosum), tomato (Solanum lycopersicum), eggplant (Solanum melongena), and pepper (Capsicum annuum) (2008), J. Agric. Food Chem., 56, 1818-1828.
[Vallejo-Becerra 2008] Vallejo-Becerra, V.; Vasquez-Bahena, J.M.; Santiago-Hernandez, J.A.; Hidalgo-Lara, M.E. Immobilization of the recombinant invertase INVB from Zymomonas mobilis on Nylon-6 (2008), J. Ind. Microbiol. Biotechnol., 35, 1289-1295.
[Wang 2008] Wang, Y.Q.; Wei, X.L.; Xu, H.L.; Chai, C.L.; Meng, K.; Zhai, H.L.; Sun, A.J.; Peng, Y.G.; Wu, B.; Xiao, G.F.; Zhu, Z. Cell-wall invertases from rice are differentially expressed in Caryopsis during the grain filling stage (2008), J. Integr. Plant Biol., 50, 466-474.
[Kusch 2009] Kusch, U.; Harms, K.; Rausch, T.; Greiner, S. Inhibitors of plant invertases do not affect the structurally related enzymes of fructan metabolism (2009), New Phytol., 181, 601-612.
[Chen 2009] Chen, T.H.; Huang, Y.C.; Yang, C.S.; Yang, C.C.; Wang, A.Y.; Sung, H.Y. Insights into the catalytic properties of bamboo vacuolar invertase through mutational analysis of active site residues (2009), Phytochemistry, 70, 25-31.
[Altenbach 2009] Altenbach, D.; Rudino-Pinera, E.; Olvera, C.; Boller, T.; Wiemken, A.; Ritsema, T. An acceptor-substrate binding site determining glycosyl transfer emerges from mutant analysis of a plant vacuolar invertase and a fructosyltransferase (2009), Plant Mol. Biol., 69, 47-56.
[Hussain 2009] Hussain, A.; Rashid, M.H.; Perveen, R.; Ashraf, M. Purification, kinetic and thermodynamic characterization of soluble acid invertase from sugarcane (Saccharum officinarum L.) (2009), Plant Physiol. Biochem., 47, 188-194.
[Kocal 2008] Kocal, N.; Sonnewald, U.; Sonnewald, S. Cell wall-bound invertase limits sucrose export and is involved in symptom development and inhibition of photosynthesis during compatible interaction between tomato and Xanthomonas campestris pv vesicatoria (2008), Plant Physiol., 148, 1523-1536.
[Jia 2008] Jia, L.; Zhang, B.; Mao, C.; Li, J.; Wu, Y.; Wu, P.; Wu, Z. OsCYT-INV1 for alkaline/neutral invertase is involved in root cell development and reproductivity in rice (Oryza sativa L.) (2008), Planta, 228, 51-59.
[Szarka 2008] Szarka, A.; Horemans, N.; Passarella, S.; Tarcsay, A.; Orsi, F.; Salgo, A.; Banhegyi, G. Demonstration of an intramitochondrial invertase activity and the corresponding sugar transporters of the inner mitochondrial membrane in Jerusalem artichoke (Helianthus tuberosus L.) tubers (2008), Planta, 228, 765-775.
[Gangadhara 2008] Gangadhara, A.R.; Ramesh Kumar, P.; Prakash, V. Influence of polyols on the stability and kinetic parameters of invertase from Candida utilis: correlation with the conformational stability and activity (2008), Protein J., 27, 440-449.
[Canam 2008] Canam, T.; Mak, S.W.; Mansfield, S.D. Spatial and temporal expression profiling of cell-wall invertase genes during early development in hybrid poplar (2008), Tree Physiol., 28, 1059-1067.
[Hu 2009] Hu, L.; Meng, F.; Wang, S.; Sui, X.; Li, W.; Wei, Y.; Sun, J.; Zhang, Z. Changes in carbohydrate levels and their metabolic enzymes in leaves, phloem sap and mesocarp during cucumber (Cucumis sativus L.) fruit development (2009), Sci. Hortic., 121, 131-137.
[Andjelkovic 2010] Andjelkovic, U.; Picuric, S.; Vujcic, Z. Purification and characterisation of Saccharomyces cerevisiae external invertase isoforms (2010), Food Chem., 120, 799-804.
[Tamoi 2010] Tamoi, M.; Tabuchi, T.; Demuratani, M.; Otori, K.; Tanabe, N.; Maruta, T.; Shigeoka, S. Point mutation of a plastidic invertase inhibits development of the photosynthetic apparatus and enhances nitrate assimilation in sugar-treated Arabidopsis seedlings (2010), J. Biol. Chem., 285, 15399-15407.
[Proels 2009] Proels, R.K.; Roitsch, T. Extracellular invertase LIN6 of tomato: a pivotal enzyme for integration of metabolic, hormonal, and stress signals is regulated by a diurnal rhythm (2009), J. Exp. Bot., 60, 1555-1567.
[Ruhlmann 2010] Ruhlmann, J.M.; Kram, B.W.; Carter, C.J. CELL WALL INVERTASE 4 is required for nectar production in Arabidopsis (2010), J. Exp. Bot., 61, 395-404.
[Kang 2009] Kang, B.H.; Xiong, Y.; Williams, D.S.; Pozueta-Romero, D.; Chourey, P.S. Miniature1-encoded cell wall invertase is essential for assembly and function of wall-in-growth in the maize endosperm transfer cell (2009), Plant Physiol., 151, 1366-1376.
[Lafraya 2011] Lafraya, A.; Sanz-Aparicio, J.; Polaina, J.; Marin-Navarro, J. Fructo-oligosaccharide synthesis by mutant versions of Saccharomyces cerevisiae invertase (2011), Appl. Environ. Microbiol., 77, 6148-6157.
[Andjelkovic 2012] Andjelkovic, U.; Theisgen, S.; Scheidt, H.A.; Petkovic, M.; Huster, D.; Vujcic, Z. The thermal stability of the external invertase isoforms from Saccharomyces cerevisiae correlates with the surface charge density (2012), Biochimie, 94, 510-515.
[Kim 2011] Kim, D.; Lee, G.; Chang, M.; Park, J.; Chung, Y.; Lee, S.; Lee, T.K. Purification and biochemical characterization of insoluble acid invertase (INAC-INV) from pea seedlings (2011), J. Agric. Food Chem., 59, 11228-11233.
[Wang 2010] Wang, L.; Li, X.R.; Lian, H.; Ni, D.A.; He, Y.K.; Chen, X.Y.; Ruan, Y.L. Evidence that high activity of vacuolar invertase is required for cotton fiber and Arabidopsis root elongation through osmotic dependent and independent pathways, respectively (2010), Plant Physiol., 154, 744-756.
[Hothorn 2010] Hothorn, M.; Van den Ende, W.; Lammens, W.; Rybin, V.; Scheffzek, K. Structural insights into the pH-controlled targeting of plant cell-wall invertase by a specific inhibitor protein (2010), Proc. Natl. Acad. Sci. USA, 107, 17427-17432.
[Du 2010] Du, L.; Pang, H.; Hu, Y.; Wei, Y.; Huang, R. Expression and characterization in E. coli of a neutral invertase from a metagenomic library (2010), World J. Microbiol. Biotechnol., 26, 419-428.
[Cortes-Romero 2012] Cortes-Romero, C.; Martinez-Hernandez, A.; Mellado-Mojica, E.; Lopez, M.G.; Simpson, J. Molecular and functional characterization of novel fructosyltransferases and invertases from Agave tequilana (2012), PLoS ONE, 7, e35878.
[Ni 2012] Ni, D. Role of vacuolar invertase in regulating Arabidopsis stomatal opening (2012), Acta Physiol. Plant., 34, 2449-2452.
[Kumari 2013] Kumari, V.; Das, N. Vacuolar invertases in potato (Solanum tuberosum L.): Molecular cloning, characterization, sequence comparison, and analysis of gene expression in the cultivars (2013), Acta Physiol. Plant., 35, 2055-2068.
[Arez 2014] Arez, B.F.; Alves, L.; Paixao, S.M. Production and characterization of a novel yeast extracellular invertase activity towards improved dibenzothiophene biodesulfurization (2014), Appl. Biochem. Biotechnol., 174, 2048-2057.
[Wang 2013a] Wang, S.A.; Li, F.L. Invertase SUC2 Is the key hydrolase for inulin degradation in Saccharomyces cerevisiae (2013), Appl. Environ. Microbiol., 79, 403-406.
[Tauzin 2014] Tauzin, A.S.; Sulzenbacher, G.; Lafond, M.; Desseaux, V.; Reca, I.B.; Perrier, J.; Bellincampi, D.; Fourquet, P.; Leveque, C.; Giardina, T. Functional characterization of a vacuolar invertase from Solanum lycopersicum: post-translational regulation by N-glycosylation and a proteinaceous inhibitor (2014), Biochimie, 101, 39-49.
[Deryabin 2014] Deryabin, A.; Berdichevets, I.; Burakhanova, E.; Trunova, T. Characteristics of extracellular invertase of Saccharomyces cerevisiae in heterologous expression of the suc2 gene in Solanum tuberosum plants (2014), Biol. Bull., 41, 24-30.
[Khandekar 2014] Khandekar, D.C.; Palai, T.; Agarwal, A.; Bhattacharya, P.K. Kinetics of sucrose conversion to fructo-oligosaccharides using enzyme (invertase) under free condition (2014), Bioprocess Biosyst. Eng., 37, 2529-2537.
[Srinivas 2014] Srinivas, S.; Tiku, P. Reaction kinetics of the invertase from yeast (S. cerevisiae) (2014), Food Biophys., 9, 179-183.
[Sainz-Polo 2013] Sainz-Polo, M.A.; Ramirez-Escudero, M.; Lafraya, A.; Gonzalez, B.; Marin-Navarro, J.; Polaina, J.; Sanz-Aparicio, J. Three-dimensional structure of Saccharomyces invertase: role of a non-catalytic domain in oligomerization and substrate specificity (2013), J. Biol. Chem., 288, 9755-9766.
[Millan-Canongo 2014] Millan-Canongo, C.; Orona-Tamayo, D.; Heil, M. Phloem sugar flux and jasmonic acid-responsive cell wall invertase control extrafloral nectar secretion in Ricinus communis (2014), J. Chem. Ecol., 40, 760-769.
[Li 2012] Li, Z.; Palmer, W.; Martin, A.; Wang, R.; Rainsford, F.; Jin, Y.; Patrick, J.; Yang, Y.; Ruan, Y. High invertase activity in tomato reproductive organs correlates with enhanced sucrose import into, and heat tolerance of, young fruit (2012), J. Exp. Bot., 63, 1155-1166.
[Aguiar 2014] Aguiar, T.Q.; Dinis, C.; Magalhaes, F.; Oliveira, C.; Wiebe, M.G.; Penttilae, M.; Domingues, L. Molecular and functional characterization of an invertase secreted by Ashbya gossypii (2014), Mol. Biotechnol., 56, 524-534.
[Yao 2014] Yao, Y.; Wu, X.H.; Geng, M.T.; Li, R.M.; Liu, J.; Hu, X.W.; Guo, J.C. Cloning, 3D modeling and expression analysis of three vacuolar invertase genes from cassava (Manihot esculenta Crantz) (2014), Molecules, 19, 6228-6245.
[McKenzie 2013] McKenzie, M.J.; Chen, R.K.; Harris, J.C.; Ashworth, M.J.; Brummell, D.A. Post-translational regulation of acid invertase activity by vacuolar invertase inhibitor affects resistance to cold-induced sweetening of potato tubers (2013), Plant Cell Environ., 36, 176-185.
[Gao 2014] Gao, J.; van Kleeff, P.J.; Oecking, C.; Li, K.W.; Erban, A.; Kopka, J.; Hincha, D.K.; de Boer, A.H. Light modulated activity of root alkaline/neutral invertase involves the interaction with 14-3-3 proteins (2014), Plant J., 80, 785-796.
[Wang 2012] Wang, L.; Ruan, Y.L. New insights into roles of cell wall invertase in early seed development revealed by comprehensive spatial and temporal expression patterns of GhCWIN1 in cotton (2012), Plant Physiol., 160, 777-787.
[Wang 2013b] Wang, L.; Liao, S.; Ruan, Y.L. Cell wall invertase as a regulator in determining sequential development of endosperm and embryo through glucose signaling early in seed development (2013), Plant Signal. Behav., 8, e22722.
[Du 2013] Du, L.; Pang, H.; Wang, Z.; Lu, J.; Wei, Y.; Huang, R. Characterization of an invertase with pH tolerance and truncation of its N-terminal to shift optimum activity toward neutral pH (2013), PLoS ONE, 8, e62306.
[Liao 2013] Liao, X.; Fang, W.; Lin, L.; Lu, H.L.; St Leger, R.J. Metarhizium robertsii produces an extracellular invertase (MrINV) that plays a pivotal role in rhizospheric interactions and root colonization (2013), PLoS ONE, 8, e78118.
[Giraldo 2014] Giraldo, M.A.; Goncalves, H.B.; Furriel, R.d.o.s..P.; Jorge, J.A.; Guimaraes, L.H. Characterization of the co-purified invertase and beta-glucosidase of a multifunctional extract from Aspergillus terreus (2014), World J. Microbiol. Biotechnol., 30, 1501-1510.
[Mera 2019] Mera, A.; de Lima, M.Z.T.; Bernardes, A.; Garcia, W.; Muniz, J.R.C. Low-resolution structure, oligomerization and its role on the enzymatic activity of a sucrose-6-phosphate hydrolase from Bacillus licheniformis (2019), Amino Acids, 51, 599-610 .
[Liu 2015] Liu, C.; Xu, Z.; Cai, S.; Zhang, L.; Xiong, Z. cDNA cloning, heterologous expression and characterization of a cell wall invertase from copper tolerant population of Elsholtzia haichowensis (2015), Biologia, 70, 1063-1069 .
[Belaz 2015] Belaz, S.; Rattier, T.; Lafite, P.; Moreau, P.; Routier, F.H.; Robert-Gangneux, F.; Gangneux, J.P.; Daniellou, R. Identification, biochemical characterization, and in-vivo expression of the intracellular invertase BfrA from the pathogenic parasite Leishmania major (2015), Carbohydr. Res., 415, 31-38 .
[Perez de los Santos 2016] Perez de los Santos, A.I.; Cayetano-Cruz, M.; Gutierrez-Anton, M.; Santiago-Hernandez, A.; Plascencia-Espinosa, M.; Farres, A.; Hidalgo-Lara, M.E. Improvement of catalytical properties of two invertases highly tolerant to sucrose after expression in Pichia pastoris. Effect of glycosylation on enzyme properties (2016), Enzyme Microb. Technol., 83, 48-56 .
[Xie 2018] Xie, J.; Hu, H.X.; Cai, K.; Xia, L.Y.; Yang, F.; Jiang, Y.L.; Chen, Y.; Zhou, C.Z. Structural and enzymatic analyses of Anabaena heterocyst-specific alkaline invertase InvB (2018), FEBS Lett., 592, 1589-1601 .
[Li 2017a] Li, R.; Wang, Y.; Ling, J.; Liao, X. Effects of high pressure processing on activity and structure of soluble acid invertase in mango pulp, crude extract, purified form and model systems (2017), Food Chem., 231, 96-104 .
[Li 2018] Li, R.; Hou, Z.; Zou, H.; Wang, Y.; Liao, X. Inactivation kinetics, structural, and morphological modification of mango soluble acid invertase by high pressure processing combined with mild temperatures (2018), Food Res. Int., 105, 845-852 .
[Yuivar 2017] Yuivar, Y.; Barahona, S.; Alcaino, J.; Cifuentes, V.; Baeza, M. Biochemical and thermodynamical characterization of glucose oxidase, invertase, and alkaline phosphatase secreted by antarctic yeasts (2017), Front. Mol. Biosci., 4, 86 .
[Guo 2018] Guo, P.C.; Wang, Q.; Wang, Z.; Dong, Z.; He, H.; Zhao, P. Biochemical characterization and functional analysis of invertase Bmsuc1 from silkworm, Bombyx mori (2018), Int. J. Biol. Macromol., 107, 2334-2341 .
[Sun 2016] Sun, Z.; Du, Y.; Yang, F.; Wang, X.; Wang, Y.; Li, H.; Li, R.; Tang, W.; Li, X. Identification of an active-site residue in invertase SUC2 by mass spectrometry-based proteomics and site-directed mutagenesis (2016), Int. J. Mass Spectrom., 409, 9-15 .
[Xie 2016] Xie, J.; Cai, K.; Hu, H.X.; Jiang, Y.L.; Yang, F.; Hu, P.F.; Cao, D.D.; Li, W.F.; Chen, Y.; Zhou, C.Z. Structural analysis of the catalytic mechanism and substrate specificity of Anabaena akaline invertase InvA reveals a novel glucosidase (2016), J. Biol. Chem., 291, 25667-25677 .
[de Almeida 2018a] de Almeida, M.; Guimaraes, V.; Falkoski, D.; de Camargo, B.; Fontes-Santana, G.; Maitan-Alfenas, G.; de Rezende, S. Purification and characterization of an invertase and a transfructosylase from Aspergillus terreus (2018), J. Food Biochem., 42, e12551.
[Rende 2017] Rende, U.; Wang, W.; Gandla, M.L.; Joensson, L.J.; Niittylae, T. Cytosolic invertase contributes to the supply of substrate for cellulose biosynthesis in developing wood (2017), New Phytol., 214, 796-807 .
[Xu 2015] Xu, Z.; Liu, C.; Cai, S.; Zhang, L.; Xiong, Z. Heterologous expression and comparative characterization of vacuolar invertases from Cu-tolerant and non-tolerant populations of Elsholtzia haichowensis (2015), Plant Cell Rep., 34, 1781-1790 .
[Wang 2016] Wang, L.; Ruan, Y.L. Critical roles of vacuolar invertase in floral organ development and male and female fertilities are revealed through characterization of GhVIN1-RNAi cotton plants (2016), Plant Physiol., 171, 405-423 .
[de Almeida 2018b] de Almeida, M.; Guimaraes, V.; Falkoski, D.; de Camargo, B.; Fontes-Santana, G.; Maitan-Alfenas, G.; de Rezende, S. Purification and characterization of an invertase and a transfructosylase from Aspergillus terreus (2018), J. Food Biochem., 42, e12551 .